Text mining of the figure suggests these Homo sapiens genes: PRKAA2, PINK1, AKAP1, MAPK1, AKAP3, SIRT1, ZNF746, PPARGC1A, YY1, TFAM, LONP1, MYC

Caption: Figure 2. The regulation of mitochondrial biogenesis by the PPARGC1A-NRF1-TFAM pathway. PPARGCA is activated in response to environmental (cold), physiological [exercise or caloric restriction (CR)] or pathological stimuli (oxidative stress). One major pathway involves PKA phosphorylation of CREB that in turn activates PPARGC1A and multiple transcription factors (NRFs, YY1, ERRs, etc.) to result in the synthesis of both nDNA-encoded mitochondrial proteins and mitochondrial transcriptional regulators such as TFAM. TFAM in turn functions to stabilize mtDNA and promote the synthesis of mtDNA-encoded subunits of the electron transport chain (OxPhos/ETC). cAMP-associated phospho-activation and/or deacetylation by SIRT1 increases the activity of PPARGC1A. PPARGC1A can also traffic to mitochondria, where it interacts with TFAM at the mtDNA D-loop. Several major signaling pathways such as MAPK1/3, MYC, MAPK12, and PARK2 are also implicated in modulating mitochondrial biogenesis at different levels. In addition, the PRKAA2, PINK1-PARK2, PKA, and MAPK1/3 pathways also regulate mitophagy, potentially serving to coordinate overall changes in mitochondrial content.
Paper: After the banquet. Jianhui Zhu, et al. Autophagy. 2013 Nov 1;9(11):1663-1676. PMC4028332, F2
Pathway figure: After the banquet
